Gypc: innate immunity interactions
Curated in InnateDB. Organism: Mus musculus.

- Stat4 interacts with Gypc (transcriptional regulation; Gypc dna). chromatin immunoprecipitation array, CD4-positive helper T cell, PMID 19710469